Rifamycin Z
KEGG compound C14723

[Properties]
* Formula: C35H41NO11
* Exact mass: 651.2680
* Mol weight: 651.70

[Reactions]
* Rifamycin W <=> Rifamycin Z (R06993)
* Rifamycin Z <=> Demethyl-desacetyl-rifamycin S (R06995)

[Pathways]
* Biosynthesis of ansamycins (map01051)
* Biosynthesis of secondary metabolites (map01110)

[Classification]
* Lipids > PK  Polyketides > PK05 Ansamycins and related polyketides

[Cross-references]
* CAS: 79486-49-0
* PubChem: 17395722
* ChEBI: 34950
* KNApSAcK: C00018369
* NIKKAJI: J56.289K
